Reaction: heptanoyl-CoA (MNXM1104615) + diphosphate (MNXM11) + AMP (MNXM728294) = ATP (MNXM3) + CoA (MNXM727276) + heptanoate (MNXM7416)
Mass and charge balanced.
Compounds:
- heptanoyl-CoA (MNXM1104615; chebi:78811), C28H44N7O17P3S, charge -4, SMILES CCCCCCC(=O)SCCNC(=O)CCNC(=O)[C@H](O)C(C)(C)COP(=O)([O-])OP(=O)([O-])OC[C@H]1O[C@@H](N2C=NC3=C2N=CN=C3N)[C@H](O)[C@@H]1OP(=O)([O-])[O-]
- diphosphate (MNXM11; chebi:33019), HO7P2, charge -3, SMILES [H]OP(=O)([O-])OP(=O)([O-])[O-]
- AMP (MNXM728294; chebi:456215), C10H12N5O7P, charge -2, SMILES NC1=NC=NC2=C1N=CN2[C@@H]1O[C@H](COP(=O)([O-])[O-])[C@@H](O)[C@H]1O
- ATP (MNXM3; chebi:30616), C10H12N5O13P3, charge -4, SMILES NC1=NC=NC2=C1N=CN2[C@@H]1O[C@H](COP(=O)([O-])OP(=O)([O-])OP(=O)([O-])[O-])[C@@H](O)[C@H]1O
- CoA (MNXM727276; chebi:57287), C21H32N7O16P3S, charge -4, SMILES CC(C)(COP(=O)([O-])OP(=O)([O-])OC[C@H]1O[C@@H](N2C=NC3=C2N=CN=C3N)[C@H](O)[C@@H]1OP(=O)([O-])[O-])[C@@H](O)C(=O)NCCC(=O)NCCS
- heptanoate (MNXM7416; chebi:32362), C7H13O2, charge -1, SMILES CCCCCCC(=O)[O-]

The same reaction in each source database:
- BiGG: AMP C10H12N5O7P + Diphosphate + Heptanoyl Coenzyme A = ATP C10H12N5O13P3 + Coenzyme A + Heptylic Acid
- Rhea: heptanoate + ATP + CoA = heptanoyl-CoA + AMP + diphosphate
- SABIO-RK: ATP + Coenzyme A + Heptanoate = Diphosphate + AMP + Heptanoyl-CoA
- VMH: ATP + Coenzyme A + Heptanoic acid => AMP + Diphosphate + Heptanoyl-CoA

Names: Butyrate Coenzyme A Ligase; acetate--CoA ligase
EC numbers: 6.2.1.1 (acetate--CoA ligase)
Source identifiers: BiGG HMR_0171, Rhea 44088, SABIO-RK 8085, VMH HMR_0171
MetaNetX MNXR189488
